Pathway figure: Protein-protein interaction (PPI) network of DEGs
Paper: Identification and validation of three core genes in p53 signaling pathway in hepatitis B virus-related hepatocellular carcinoma. Mingxue Yu, et al. World J Surg Oncol. 2021;19:66. PMC7938465, Fig. 3
Possible Homo sapiens genes, matched automatically to the figure's text: GPM6A, CTHRC1, ECT2, PBK, NEK2, HMMR, ANLN, ASPM, RRM2, IL1RAP, BUB1B, CDKN3, DTL, PRC1, CCNB1, TOP2A, CDK1, AKR1D1, SRD5A2, ESR1, CAP2, ADRA1A, COL15A1, ROBO1, CYP39A1, CYP2A7, DCN, SULT1E1, CXCL12, CXCL14, SPP1, CYP2B6, BCHE, HGF, CXCL2, CYP1A2, IGF1, GPC3, HHIP, HAMP, BCO2, CYP26A1, CYP2A6, NAT2, IGFALS, GHR, SLCO1B3, SPINK1, ADH4, IDO2, KMO, HGFAC, CYP2C9, SLC22A1, HAO2, ACSM3, C9, LPA, GLYAT, CNTN3, FCN3, GLS2, MT1F, TTC36, LCAT, APOF, SRPX, ALDOB, MT1M, FCN2, CNDP1, VNN1, CLEC1B, GYS2, CRHBP, CLEC4G, RACGAP1

Caption: Protein-protein interaction (PPI) network of DEGs. Common DEGs PPI network constructed by STRING online database and Module analysis. a There were a total of 78 DEGs in the DEGs PPI network complex. The nodes meant proteins, the edges meant the interaction of proteins, blue circles meant downregulated DEGs, and red circles meant upregulated DEGs. b Module analysis via Cytoscape software (degree cutoff = 2, node score cutoff = 0.2, k-core = 2, and max. Depth = 100)
